MNXR200549: reaction in the MetaNetX namespace

Reaction: acetyl-CoA + an N-terminal-L-seryl-[ribosomal protein L12] = an N-terminal Nalpha-acetyl-L-seryl-[ribosomal protein L7] + CoA
Not balanced or not checked.
Compounds:
- acetyl-CoA (MNXM1104266; chebi:57288), C23H34N7O17P3S, charge -4, SMILES CC(=O)SCCNC(=O)CCNC(=O)[C@H](O)C(C)(C)COP(=O)([O-])OP(=O)([O-])OC[C@H]1O[C@@H](N2C=NC3=C2N=CN=C3N)[C@H](O)[C@@H]1OP(=O)([O-])[O-]
- an N-terminal-L-seryl-[ribosomal protein L12] (MNXM1563011; metacycM:N-terminal-L-Serine-Ribosomal-Protein-L12), C3H7NO2*, charge 1, SMILES [*]C(=O)[C@@H]([NH3+])CO
- an N-terminal Nalpha-acetyl-L-seryl-[ribosomal protein L7] (MNXM1563013; metacycM:N-terminal-N-Ac-L-Serine-L7), C5H8NO3*, charge 0, SMILES [*]C(=O)[C@H](CO)NC(C)=O
- CoA (MNXM727276; chebi:57287), C21H32N7O16P3S, charge -4, SMILES CC(C)(COP(=O)([O-])OP(=O)([O-])OC[C@H]1O[C@@H](N2C=NC3=C2N=CN=C3N)[C@H](O)[C@@H]1OP(=O)([O-])[O-])[C@@H](O)C(=O)NCCC(=O)NCCS
EC numbers: 2.3.1

The same reaction in each source database:
- MetaCyc RXN0-5231: an N-terminal-L-seryl-[ribosomal protein L12] + acetyl-CoA => an N-terminal Nalpha-acetyl-L-seryl-[ribosomal protein L7] + coenzyme A + H+
